Organism: Mus musculus

Receptors in cell-cell communication lists:
1. Flt1 (Vascular endothelial growth factor receptor 1): listed by Baccin 2020, Cain 2020, CellChatDB v2, CellTalkDB, ConnectomeDB2025, Ding 2016, NicheNet v1, Skelly 2018, Yuzwa 2016; VEGF signalling; secreted signaling; KEGG: mmu04370; inferred from the human pair; Cytokine; secreted ligand; curators' verdict: correct; PMID 16633338, 28246215, 17051153, 15637071, 8621427, 9393862
2. Kdr (Vascular endothelial growth factor receptor 2): listed by Baccin 2020, Cain 2020, CellChatDB v2, CellTalkDB, ConnectomeDB2025, Ding 2016, NicheNet v1, Skelly 2018, Yuzwa 2016; VEGF signalling; secreted signaling; KEGG: mmu04370; inferred from the human pair; Cytokine; secreted ligand; curators' verdict: correct; PMID 16633338, 9515816, 30952866, 15637071, 27834687, 8621427, 17318185
3. Nrp1 (Neuropilin-1): listed by Baccin 2020, Cain 2020, CellTalkDB, ConnectomeDB2025, LIANA mouse consensus, NicheNet v1, Skelly 2018, Yuzwa 2016; Cytokine; secreted ligand; curators' verdict: correct; PMID 22948112, 25519242, 19909247, 11986311, 15637071, 15695515, 17222790, 9529250, 10409677, 16763549
4. Nrp2 (Neuropilin-2): listed by Baccin 2020, Cain 2020, CellTalkDB, ConnectomeDB2025, LIANA mouse consensus, NicheNet v1, Skelly 2018, Yuzwa 2016; inferred from the human pair; Cytokine; secreted ligand; curators' verdict: correct; PMID 22948112, 22318724, 29095088, 10748121, 16621967
5. Gpc1 (Glypican-1): listed by Baccin 2020, Cain 2020, CellTalkDB, ConnectomeDB2025, LIANA mouse consensus, NicheNet v1, Skelly 2018; inferred from the human pair; predicted; Cytokine; ecm ligand; curators' verdict: incorrect; PMID 10196157
6. Ephb2 (Ephrin type-B receptor 2): listed by Baccin 2020, Cain 2020, LIANA mouse consensus, NicheNet v1, Skelly 2018, Yuzwa 2016; predicted; Cytokine; secreted ligand; curators' verdict: not expressed; PMID 17318185
7. Itga9 (Integrin alpha-9): listed by Cain 2020, ConnectomeDB2025, LIANA mouse consensus, Skelly 2018, Yuzwa 2016; inferred from the human pair; PMID 17363377
8. Itgav (Integrin alpha-V): listed by Cain 2020, CellTalkDB, LIANA mouse consensus, NicheNet v1, Skelly 2018; predicted; PMID 26924457
9. Itgb1 (Integrin beta-1): listed by Cain 2020, ConnectomeDB2025, LIANA mouse consensus, Skelly 2018, Yuzwa 2016; inferred from the human pair; PMID 17363377
10. Egfr (Epidermal growth factor receptor): listed by Cain 2020, LIANA mouse consensus, Skelly 2018
11. Itgb3 (Integrin beta-3): listed by CellTalkDB, LIANA mouse consensus, NicheNet v1; predicted; PMID 23053782
12. Ptprz1 (Receptor-type tyrosine-protein phosphatase zeta): listed by CellTalkDB, ConnectomeDB2025, NicheNet v1; inferred from the human pair; predicted; PMID 26924457, 25644401
13. Ret (Proto-oncogene tyrosine-protein kinase receptor Ret): listed by Cain 2020, LIANA mouse consensus, Skelly 2018
14. Tyro3 (Tyrosine-protein kinase receptor TYRO3): listed by Cain 2020, LIANA mouse consensus, Skelly 2018
15. Axl (Tyrosine-protein kinase receptor UFO): listed by CellTalkDB, NicheNet v1; predicted; PMID 22327215
16. Cd44 (CD44 antigen): listed by ConnectomeDB2025, LIANA mouse consensus; inferred from the human pair; PMID 26181364, 27834687
17. Flt1+Kdr: listed by CellChatDB v2, LIANA mouse consensus; VEGF signalling; secreted signaling; PMID 16633338
18. Grin2b (Glutamate receptor ionotropic, NMDA 2B): listed by LIANA mouse consensus, NicheNet v1; predicted
19. Pdgfrb (Platelet-derived growth factor receptor beta): listed by ConnectomeDB2025, NicheNet v1; inferred from the human pair; predicted; PMID 29180757
20. Ptprb (Receptor-type tyrosine-protein phosphatase beta): listed by CellTalkDB, NicheNet v1; predicted; PMID 26924457
21. Sirpa (Tyrosine-protein phosphatase non-receptor type substrate 1): listed by Cain 2020, LIANA mouse consensus
22. Vtn (Vitronectin): listed by NicheNet v1, Yuzwa 2016; predicted
23. Flt4 (Vascular endothelial growth factor receptor 3): listed by NicheNet v1; predicted
24. Lyve1 (Lymphatic vessel endothelial hyaluronic acid receptor 1): listed by NicheNet v1; predicted
25. Npr1 (Atrial natriuretic peptide receptor 1): listed by CellTalkDB; PMID 25519242
26. Pdgfra (Platelet-derived growth factor receptor alpha): listed by NicheNet v1; predicted
27. Pik3cb (Phosphatidylinositol 4,5-bisphosphate 3-kinase catalytic subunit beta isoform): listed by NicheNet v1; predicted
28. Ptk2b (Protein-tyrosine kinase 2-beta): listed by NicheNet v1; predicted
29. Sdc2 (Syndecan-2): listed by CellTalkDB; PMID 30952866

Ligand: Vegfa
Protein name: Vascular endothelial growth factor A, long form